Reaction: Protoporphyrin + Iron(II) mycobactin T = a mycobactin + Heme
Not balanced or not checked.
Compounds:
- Protoporphyrin (MNXM1364477; seedM:cpd01476), C34H32N4O4, charge -2, SMILES C=CC1=C2/C=C3NC(=C\C4=N/C(=C\C5=N/C(=C\C(=C1C)N2)C(C)=C5CCC(=O)[O-])C(CCC(=O)[O-])=C4C)\C(C=C)=C\3C
- Iron(II) mycobactin T (MNXM5791; biggM:fmcbtt)
- a mycobactin (MNXM62700; metacycM:CPD-18345), C38H56N5O10*, charge 0, SMILES [*]CCCCCCCCCC/C=C/C(=O)N(O)CCCCC(NC(=O)C1COC(C2=CC=CC=C2O)=N1)C(=O)OCCC(=O)NC1CCCCN(O)C1=O
- Heme (MNXM78362; seedM:cpd00028), C34H30FeN4O4, charge -2, SMILES C=CC1=C(C)C2=N/C1=C\C1=C(C)C(CCC(=O)[O-])=C3/C=C4\N=C(/C=C5/C(C)=C(C=C)/C(=C/2)N5[Fe]N13)C(C)=C4CCC(=O)[O-]

The same reaction in each source database:
- ModelSEED: Protoporphyrin + Iron(II) mycobactin T = Heme + 4 H+ + mycobactin T

Names: Ferrochelatase; FCLT2

Source identifiers: ModelSEED rxn10790
MetaNetX MNXR136400
